Organism: Arabidopsis thaliana
Source: AraCyc 15.0

Reaction steps:
1. chlorophyll a + H2O => H+ + chlorophyllide a + phytol (EC 3.1.1.14)
   enzyme: chlorophyllase, encoded by CLH2 (AT5G43860.1); evidence: experimental, PMID 10611389
   enzyme: chlorophyllase, encoded by CLH1 (AT1G19670.1); evidence: experimental, PMID 11950974
2. chlorophyllide a + 2 H+ => pheophorbide a + Mg2+ (EC 4.99.1.10)
   no enzyme is linked to this step in the database
3. pheophorbide a + oxygen + 2 reduced ferredoxin [iron-sulfur] cluster + 2 H+ => epoxypheophorbide a + H2O + 2 oxidized ferredoxin [iron-sulfur] cluster
   part of the overall reaction pheophorbide a + oxygen + 2 reduced ferredoxin [iron-sulfur] cluster + 2 H+ => red chlorophyll catabolite + 2 oxidized ferredoxin [iron-sulfur] cluster
   enzyme: pheophorbide a oxygenase, encoded by PAO (AT3G44880.1); located in chloroplast membrane; evidence: experimental, PMID 14657372
   enzyme: pheophorbide a oxygenase, encoded by AT4G25650.2, AT2G24820.1; evidence: computational
4. epoxypheophorbide a + H2O => red chlorophyll catabolite (spontaneous)
   part of the overall reaction pheophorbide a + oxygen + 2 reduced ferredoxin [iron-sulfur] cluster + 2 H+ => red chlorophyll catabolite + 2 oxidized ferredoxin [iron-sulfur] cluster
   enzyme: pheophorbide a oxygenase, encoded by PAO (AT3G44880.1); located in chloroplast membrane; evidence: experimental, PMID 14657372
   enzyme: pheophorbide a oxygenase, encoded by AT4G25650.2, AT2G24820.1; evidence: computational
5. red chlorophyll catabolite + 2 reduced ferredoxin [iron-sulfur] cluster + 2 H+ => primary fluorescent chlorophyll catabolite + 2 oxidized ferredoxin [iron-sulfur] cluster (EC 1.3.7.12)
   enzyme: red chlorophyll catabolite reductase, encoded by RCCR (AT4G37000.1); evidence: experimental, PMID 10743659
6. pheophorbide a + H2O + H+ => pyropheophorbide a + methanol + CO2 (EC 3.1.1.82)
   enzyme: pheophorbidase, encoded by AT1G33990.1, AT4G09900.1; evidence: computational
   follows step 2

Genes (9): CLH2, CLH1, ACD1, ACD1-LIKE, TIC55-II, ACD2, MES14, MES12, FdC1

This is the pathway chlorophyll a degradation I

Identifier: PWY-5098
Pathway class: Chlorophyll a Degradation
Linked pathways: phytol -> phytol salvage pathway
Evidence: experimental
References: PMID 16448336

Summary:
General Information: Chlorophyll degradation, corresponding to the loss of green color, is an integral part of leaf senescence and fruit ripening [PMID 16113212, 15012204, 10767575, 12675736]. Chlorophyll degradation occurs in plastids and is divided into early steps which are common to all plants and lead to the production of a colourless, blue-fluorescing intermediate (primary fluorescent chlorophyll catabolite or pFCC) via the formation of a red chlorophyll catabolite (RCC). The final steps of chlorophyll catabolism are species-specific and involve a diversity of modifications of pFCC before the catabolites are finally stored in the vacuole in the form of NCCs [PMID 15012204, 16448336]. NCCs share a common tetrapyrrolic skeleton with an oxygenolytically opened porphyrin macrocycle, with peripheral, species-specific modification at several side chains within different NCCs. The final conversion of modified FCCs to NCCs is a non-enzymatic reaction catalyzed by the acidic vacuolar pH.

Enzymatic steps: One of the first step of chlorophyll degradation is dephytylation, or removal of the phytol moiety of the compound. A substantial portion of this phytol remains esterified with fatty acids and with acetic acid, whilst the rest is photooxidatively converted into various isoprenoid compounds. This step is catalyzed by chlorophyllases which have been described in several plants species (for review see [PMID 16448336]) and acts primarily on chlorophyll a.

The second enzyme of the pathway, Mg dechelatase, remains elusive. This enzyme catalyzes the release of Mg2+ from chlorophyllide a in exchange from two protons to form pheophorbide a. Since the purification of the protein has been unsuccessful and has led to the detection of a low-molecular-weight compound rather than a protein, the removal of Mg2+ from chlorophyllide a has been postulated to be performed by a 'Mg-dechelating substance', or MCS. It is uncertain whether MCS represents an active cofactor of Mg-dechelatase. The structure of either Mg-dechelatase or MCS remains to be determined [PMID 16448336].

The next two steps are decisive in the loss of green colour. The ring-opening of, and production of the first identifiable colourless product pFCC from pheophorbide a requires two proteins from gerontoplasts membranes and stroma. Opening of the ring through oxygenolysis of pheophorbide a is catalyzed by the membrane-localized, nonheme iron-containing monooxygenase, pheophorbide a oxygenase (PaO) which yields red bilin RCC. This compound is channeled to RCCR which further reduces it to form pFCC. Both enzymes use reduced ferredoxin as immediate electron donor[PMID 15012204].
